# micrococcal nuclease
EC 3.1.31.1
Class: Hydrolases > Acting on ester bonds > Endoribonucleases that are active with either ribo- or deoxyribonucleic acids and produce 3'-phosphomonoesters
Also called: spleen endonuclease; thermonuclease; nuclease T; micrococcal endonuclease; nuclease T'; staphylococcal nuclease; spleen phosphodiesterase; Staphylococcus aureus nuclease; Staphylococcus aureus nuclease B; ribonucleate (deoxynucleate) 3'-nucleotidohydrolase

[Reaction]
  Endonucleolytic cleavage to nucleoside 3'-phosphates and 3'-phosphooligonucleotide end-products

[Comment]
  Hydrolyses double- or single-stranded substrate.

[Orthologs]
  micrococcal nuclease (nuc, K01174)

[History]
  EC 3.1.31.1 created 1961 as EC 3.1.4.7, transferred 1978 to EC 3.1.31.1, modified 1981

[References]
  ALEXANDER M et al. The purification and properties of micrococcal nuclease. J Biol Chem 236:3014-9 (1961) PMID:13860347
  Anfinsen CB et al. Staphylococcal nuclease, chemical properties and catalysis. In: Boyer PD (ed). The Enzymes. 3rd ed. Vol. 4. New York: Academic Press; 1971. p. 177-204.
  Reddi KK. Micrococcal nuclease. Methods Enzymol 12A:257-262 (1967)
  Sulkowski E and Laskowski M Sr. Phosphatase-free crystalline micrococcal nuclease. J Biol Chem 241:4386-8 (1966) PMID:5922962
